RND2
Organism: Homo sapiens
Identifier: P52198
Protein name: Rho-related GTP-binding protein RhoN

Regulation collected from pathway and interaction resources:
1. NEUROG2 (Neurogenin-2) induces transcription of RND2 [ExTRI, Pavlidis2021; PMID 18690213, 22674256]
2. Binding partners, no direction known: FNBP1 [HINT, HPRD; PMID 12244061, 14732713]; MEOX2 [HPRD, SPIKE; PMID 16189514, 16713569]; RACGAP1 [HPRD, SPIKE; PMID 12590651, 16189514]; UBXN11 [HPRD, Lit-BM-17; PMID 11940653]

Intercellular roles and location: intracellular